OXSR1 (oxidative-stress responsive 1)
Signalling relations curated in SPIKE. Organism: Homo sapiens.

Upstream: ATM regulates (effect not stated) OXSR1 by phosphorylation [Matsuoka 2007, PMID 17525332]
Interacts with: WNK4 [PMID 17721439]; WNK1 [PMID 17721439]; FTSJ1 (Y2H) [PMID 17145710]; SLC12A2 [PMID 17721439]